Ursodeoxycholic Acid (part 2 of 2)
Rattus norvegicus, Comparative Toxicogenomics Database, MeSH D014580

- Ursodeoxycholic Acid inhibits the reaction [Azoxymethane results in increased expression of PTGS2 protein] (PMID 12496057, 12839936)
- 1,2-bis(2-aminophenoxy)ethane-N,N,N',N'-tetraacetic acid inhibits the reaction [Ursodeoxycholic Acid analog results in increased activity of SCT] (PMID 22194894)
- Colchicine inhibits the reaction [SCT results in increased susceptibility to Ursodeoxycholic Acid] (PMID 22194894)
- Colchicine inhibits the reaction [SCT results in increased susceptibility to Ursodeoxycholic Acid analog] (PMID 22194894)
- Colchicine inhibits the reaction [Ursodeoxycholic Acid analog results in increased activity of SCT] (PMID 22194894)
- Go 6976 inhibits the reaction [SCT results in increased susceptibility to Ursodeoxycholic Acid] (PMID 22194894)
- Go 6976 inhibits the reaction [SCT results in increased susceptibility to Ursodeoxycholic Acid analog] (PMID 22194894)
- Go 6976 inhibits the reaction [Ursodeoxycholic Acid analog results in increased activity of SCT] (PMID 22194894)
- N-(2-(4-bromocinnamylamino)ethyl)-5-isoquinolinesulfonamide inhibits the reaction [Ursodeoxycholic Acid analog results in increased activity of SCT] (PMID 22194894)
- SCT results in increased susceptibility to Ursodeoxycholic Acid (PMID 22194894)
- SCT results in increased susceptibility to Ursodeoxycholic Acid analog (PMID 22194894)
- SLC4A2 affects the reaction [Ursodeoxycholic Acid analog results in increased activity of SCT] (PMID 22194894)
- U 0126 inhibits the reaction [SCT results in increased susceptibility to Ursodeoxycholic Acid] (PMID 22194894)
- U 0126 inhibits the reaction [SCT results in increased susceptibility to Ursodeoxycholic Acid analog] (PMID 22194894)
- U 0126 inhibits the reaction [Ursodeoxycholic Acid analog results in increased activity of SCT] (PMID 22194894)
- Wortmannin inhibits the reaction [SCT results in increased susceptibility to Ursodeoxycholic Acid] (PMID 22194894)
- Wortmannin inhibits the reaction [SCT results in increased susceptibility to Ursodeoxycholic Acid analog] (PMID 22194894)
- Wortmannin inhibits the reaction [Ursodeoxycholic Acid analog results in increased activity of SCT] (PMID 22194894)
- N-(2-(4-bromocinnamylamino)ethyl)-5-isoquinolinesulfonamide inhibits the reaction [Ursodeoxycholic Acid inhibits the reaction [Ethinyl Estradiol results in decreased expression of SLC10A1 mRNA]] (PMID 27743861)
- Ursodeoxycholic Acid inhibits the reaction [1-Naphthylisothiocyanate results in decreased expression of SLC10A1 mRNA] (PMID 32198087)
- Ursodeoxycholic Acid inhibits the reaction [1-Naphthylisothiocyanate results in decreased expression of SLC10A1 protein] (PMID 32198087)
- Ursodeoxycholic Acid inhibits the reaction [Ethinyl Estradiol results in decreased expression of SLC10A1 mRNA] (PMID 16487557, 27743861)
- Ursodeoxycholic Acid inhibits the reaction [Ethinyl Estradiol results in decreased expression of SLCO1A2 mRNA] (PMID 27743861)
- Ursodeoxycholic Acid inhibits the reaction [1-Naphthylisothiocyanate results in increased expression of SULT2A1 mRNA] (PMID 32198087)
- Ursodeoxycholic Acid inhibits the reaction [1-Naphthylisothiocyanate results in increased expression of SULT2A1 protein] (PMID 32198087)
- Dactinomycin inhibits the reaction [Ursodeoxycholic Acid promotes the reaction [Dexamethasone results in increased activity of TAT protein]] (PMID 9398635)
- Sphingosine inhibits the reaction [Ursodeoxycholic Acid promotes the reaction [Dexamethasone results in increased activity of TAT protein]] (PMID 9398635)
- Ursodeoxycholic Acid promotes the reaction [Dexamethasone results in increased activity of TAT protein] (PMID 9398635)
- Ursodeoxycholic Acid promotes the reaction [Dexamethasone results in increased expression of TAT mRNA] (PMID 9398635)
- Ursodeoxycholic Acid inhibits the reaction [TGFB1 protein results in increased expression of TP53 protein] (PMID 14514686, 15222754)
- Ursodeoxycholic Acid inhibits the reaction [Thioacetamide results in increased expression of TGFB1 protein] (PMID 34155936)
- Ursodeoxycholic Acid inhibits the reaction [Tretinoin results in decreased expression of TGFB1 mRNA] (PMID 21274875)
- Ursodeoxycholic Acid affects the reaction [1-Naphthylisothiocyanate results in increased expression of TNF protein] (PMID 18590720)
- Ursodeoxycholic Acid inhibits the reaction [1-Naphthylisothiocyanate results in increased expression of TNF protein] (PMID 32198087)
- Ursodeoxycholic Acid inhibits the reaction [Rotenone results in increased expression of TNF protein] (PMID 25502462)
- Ursodeoxycholic Acid inhibits the reaction [Tretinoin results in decreased expression of TNF mRNA] (PMID 21274875)
- TP53 protein affects the susceptibility to Ursodeoxycholic Acid (PMID 17431217)
- Ursodeoxycholic Acid affects the localization of and results in decreased phosphorylation of TP53 protein (PMID 17881359)
- Ursodeoxycholic Acid inhibits the reaction [Deoxycholic Acid results in increased expression of TP53 mRNA] (PMID 20137712)
- Ursodeoxycholic Acid results in increased ubiquitination of and results in increased degradation of TP53 protein (PMID 20807506)
- Ursodeoxycholic Acid inhibits the reaction [Thioacetamide results in increased expression of TXN protein] (PMID 34155936)
- Ursodeoxycholic Acid inhibits the reaction [1-Naphthylisothiocyanate results in decreased expression of UGT1A1 mRNA] (PMID 32198087)
- Ursodeoxycholic Acid inhibits the reaction [1-Naphthylisothiocyanate results in decreased expression of UGT1A1 protein] (PMID 32198087)
- Ursodeoxycholic Acid promotes the reaction [Ethinyl Estradiol results in decreased activity of UGT2B1 protein] (PMID 12663690)
- Ursodeoxycholic Acid promotes the reaction [Ethinyl Estradiol results in decreased expression of UGT2B1 protein] (PMID 12663690)

Effects on cell and tissue processes:
- Ethinyl Estradiol inhibits the reaction [Ursodeoxycholic Acid results in increased activation of protein kinase A activity], in Hepatocytes, Cells, Cultured (PMID 27743861)
- Ursodeoxycholic Acid results in increased activation of protein kinase A activity, in Hepatocytes, Cells, Cultured (PMID 27743861)
- Ursodeoxycholic Acid inhibits the reaction [Ethinyl Estradiol results in increased alkaline phosphatase activity], in Serum (PMID 27743861)
- Ursodeoxycholic Acid inhibits the reaction [Thioacetamide results in increased alkaline phosphatase activity], in Serum (PMID 34155936)
- MDM2 mutant form inhibits the reaction [Ursodeoxycholic Acid inhibits the reaction [TP53 protein results in increased apoptotic DNA fragmentation]], in Hepatocytes, Cells, Cultured (PMID 17881359)
- Ursodeoxycholic Acid inhibits the reaction [Deoxycholic Acid results in increased apoptotic DNA fragmentation], in Hepatocytes, Cells, Cultured (PMID 10510466)
- Ursodeoxycholic Acid inhibits the reaction [Okadaic Acid results in increased apoptotic DNA fragmentation], in Hepatocytes, Cells, Cultured (PMID 10510466)
- Ursodeoxycholic Acid inhibits the reaction [TGFB1 protein results in increased apoptotic DNA fragmentation], in Hepatocytes, Cells, Cultured (PMID 10510466, 14514686, 15222754)
- Ursodeoxycholic Acid inhibits the reaction [TP53 protein results in increased apoptotic DNA fragmentation], in Hepatocytes, Cells, Cultured (PMID 17881359)
- benzyloxycarbonylleucyl-leucyl-leucine aldehyde inhibits the reaction [Ursodeoxycholic Acid inhibits the reaction [TP53 protein results in increased apoptotic process]], in Hepatocytes, Cells, Cultured (PMID 20807506)
- NR3C1 mutant form inhibits the reaction [Ursodeoxycholic Acid inhibits the reaction [TGFB1 protein results in increased apoptotic process]], in Hepatocytes (PMID 15222754)
- NR3C1 mutant form inhibits the reaction [Ursodeoxycholic Acid inhibits the reaction [TGFB1 protein results in increased apoptotic process]], in Hepatocytes, Cells, Cultured (PMID 16175607)
- NR3C1 protein affects the reaction [Ursodeoxycholic Acid inhibits the reaction [TGFB1 protein results in increased apoptotic process]], in Hepatocytes, Cells, Cultured (PMID 16175607)
- NR3C2 mutant form inhibits the reaction [Ursodeoxycholic Acid inhibits the reaction [TGFB1 protein results in increased apoptotic process]], in Hepatocytes (PMID 15222754)
- Ursodeoxycholic Acid affects the reaction [Deoxycholic Acid results in increased apoptotic process], in Mitochondria, Liver (PMID 9562975)
- Ursodeoxycholic Acid affects the reaction [Glycochenodeoxycholic Acid results in increased apoptotic process], in Hepatocytes (PMID 16023280)
- Ursodeoxycholic Acid inhibits the reaction [Bilirubin results in increased apoptotic process], in Astrocytes, Cells, Cultured (PMID 11322201)
- Ursodeoxycholic Acid inhibits the reaction [Bilirubin results in increased apoptotic process], in Neurons, Cells, Cultured (PMID 11322201)
- Ursodeoxycholic Acid inhibits the reaction [Camptothecin results in increased apoptotic process], in Hepatocytes, Cells, Cultured (PMID 17881359)
- Ursodeoxycholic Acid inhibits the reaction [Deoxycholic Acid results in increased apoptotic process], in Hepatocytes (PMID 9637713)
- Ursodeoxycholic Acid inhibits the reaction [Deoxycholic Acid results in increased apoptotic process], in Hepatocytes, Cells, Cultured (PMID 10510466, 17431217, 20137712)
- Ursodeoxycholic Acid inhibits the reaction [Ethanol results in increased apoptotic process], in Hepatocytes, Cells, Cultured (PMID 9637713)
- Ursodeoxycholic Acid inhibits the reaction [Okadaic Acid results in increased apoptotic process], in Hepatocytes, Cells, Cultured (PMID 10510466)
- Ursodeoxycholic Acid inhibits the reaction [TGFB1 protein results in increased apoptotic process], in Hepatocytes, Cells, Cultured (PMID 10510466, 14514686, 15222754)
- Ursodeoxycholic Acid inhibits the reaction [TP53 protein results in increased apoptotic process], in Hepatocytes, Cells, Cultured (PMID 17881359, 20807506)
- Ursodeoxycholic Acid inhibits the reaction [[TP53 protein results in increased apoptotic process] which results in increased activity of CASP3 protein], in Hepatocytes, Cells, Cultured (PMID 17881359)
- Ursodeoxycholic Acid inhibits the reaction [[TP53 protein results in increased apoptotic process] which results in increased expression of BAX mRNA], in Hepatocytes, Cells, Cultured (PMID 17881359)
- Ursodeoxycholic Acid results in decreased apoptotic process, in Liver (PMID 15970352)
- Ursodeoxycholic Acid inhibits the reaction [1-Naphthylisothiocyanate results in decreased bicarbonate transport], in Bile (PMID 25418378)
- [Cholic Acid affects bile acid metabolic process] which results in decreased abundance of Ursodeoxycholic Acid, in Ileum, Gastrointestinal Contents (PMID 35584729)
- [Isoniazid results in increased bile acid metabolic process] which results in increased abundance of Ursodeoxycholic Acid, in Liver (PMID 32673658)
- [Isoniazid results in increased bile acid metabolic process] which results in increased abundance of Ursodeoxycholic Acid, in Serum (PMID 32673658)
- [Tobramycin affects bile acid metabolic process] which results in increased metabolism of Ursodeoxycholic Acid, in Feces (PMID 36074177)
- [Troglitazone results in decreased bile acid secretion] which results in increased abundance of Ursodeoxycholic Acid, in Serum (PMID 29146462)
- Ursodeoxycholic Acid inhibits the reaction [1-Naphthylisothiocyanate results in decreased bile acid secretion], in Bile (PMID 25418378)
- Ursodeoxycholic Acid inhibits the reaction [1-Naphthylisothiocyanate results in decreased bilirubin transport], in Bile (PMID 25418378)
- Ursodeoxycholic Acid inhibits the reaction [1-Naphthylisothiocyanate results in increased bilirubin transport], in Serum (PMID 32198087)
- Ursodeoxycholic Acid inhibits the reaction [[Thioacetamide results in increased bilirubin transport] which results in increased abundance of Bilirubin], in Serum (PMID 34155936)
- Ursodeoxycholic Acid inhibits the reaction [1-Naphthylisothiocyanate results in decreased body fluid secretion], in Bile Ducts, Intrahepatic (PMID 32198087)
- Ursodeoxycholic Acid inhibits the reaction [Thioacetamide results in increased cell population proliferation], in Bile Ducts, Epithelial Cells (PMID 34155936)
- Ursodeoxycholic Acid inhibits the reaction [Rotenone results in increased cellular response to rotenone], in Corpus Striatum (PMID 25502462)
- Ursodeoxycholic Acid inhibits the reaction [Thioacetamide results in increased collagen fibril organization], in Liver (PMID 34155936)
- Ursodeoxycholic Acid inhibits the reaction [[Thioacetamide results in increased detection of oxidative stress] which results in decreased abundance of Glutathione], in Liver (PMID 34155936)
- Ursodeoxycholic Acid inhibits the reaction [[Thioacetamide results in increased detection of oxidative stress] which results in increased abundance of Malondialdehyde], in Liver (PMID 34155936)
- Ursodeoxycholic Acid inhibits the reaction [[Thioacetamide results in increased detection of oxidative stress] which results in increased abundance of Nitrogen Oxides], in Liver (PMID 34155936)
- Ursodeoxycholic Acid inhibits the reaction [1-Naphthylisothiocyanate results in decreased glutathione transport], in Bile (PMID 25418378)
- Ursodeoxycholic Acid inhibits the reaction [Ethinyl Estradiol results in increased L-aspartate:2-oxoglutarate aminotransferase activity], in Serum (PMID 27743861)
- Ursodeoxycholic Acid inhibits the reaction [Thioacetamide results in increased L-aspartate:2-oxoglutarate aminotransferase activity], in Serum (PMID 34155936)
- Ursodeoxycholic Acid inhibits the reaction [Thioacetamide results in increased leukocyte migration involved in inflammatory response], in Liver (PMID 34155936)
- Ursodeoxycholic Acid inhibits the reaction [1-Naphthylisothiocyanate results in increased lipid oxidation], in Serum (PMID 32198087)
- Ursodeoxycholic Acid inhibits the reaction [[1-Naphthylisothiocyanate results in increased lipid oxidation] which results in increased abundance of Malondialdehyde], in Serum (PMID 32198087)
- Ursodeoxycholic Acid results in decreased membrane lipid catabolic process, in Liver (PMID 11117561)
- Ursodeoxycholic Acid inhibits the reaction [1-Naphthylisothiocyanate results in increased negative regulation of glutathione peroxidase activity], in Liver (PMID 32198087)
- Ursodeoxycholic Acid inhibits the reaction [1-Naphthylisothiocyanate results in increased negative regulation of superoxide dismutase activity], in Liver (PMID 32198087)
- Ursodeoxycholic Acid inhibits the reaction [Rotenone results in increased positive regulation of apoptotic process], in Corpus Striatum (PMID 25502462)
- Ursodeoxycholic Acid inhibits the reaction [1-Naphthylisothiocyanate results in increased positive regulation of bile acid secretion], in Serum (PMID 32198087)
- Ursodeoxycholic Acid inhibits the reaction [1-Naphthylisothiocyanate results in increased positive regulation of monocyte extravasation], in Liver (PMID 25418378)
- Ursodeoxycholic Acid inhibits the reaction [1-Naphthylisothiocyanate results in increased positive regulation of neutrophil extravasation], in Liver (PMID 25418378)
- Ursodeoxycholic Acid inhibits the reaction [1-Naphthylisothiocyanate results in decreased positive regulation of phospholipid efflux], in Bile (PMID 25418378)
- Ursodeoxycholic Acid inhibits the reaction [Thioacetamide results in increased protein-glutamine gamma-glutamyltransferase activity], in Serum (PMID 34155936)
- Ursodeoxycholic Acid results in increased protein ubiquitination, in Hepatocytes, Cells, Cultured (PMID 20807506)
- Ursodeoxycholic Acid inhibits the reaction [Rotenone affects regulation of ATP metabolic process], in Corpus Striatum (PMID 25502462)
- Ursodeoxycholic Acid inhibits the reaction [[Rotenone affects regulation of ATP metabolic process] which results in decreased abundance of Adenosine Triphosphate], in Corpus Striatum (PMID 25502462)
- [Thioacetamide affects regulation of bile acid metabolic process] which results in increased abundance of Ursodeoxycholic Acid, in Liver (PMID 26222700)
- [Thioacetamide affects regulation of bile acid metabolic process] which results in increased abundance of Ursodeoxycholic Acid, in Serum (PMID 26222700)
- Ursodeoxycholic Acid inhibits the reaction [Rotenone affects regulation of dopamine metabolic process], in Corpus Striatum (PMID 25502462)
- Ursodeoxycholic Acid inhibits the reaction [[Rotenone affects regulation of dopamine metabolic process] which results in decreased abundance of Dopamine], in Corpus Striatum (PMID 25502462)
- [Caffeine affects regulation of metabolic process] which results in decreased abundance of Ursodeoxycholic Acid, in Serum (PMID 31568846)
- Ursodeoxycholic Acid inhibits the reaction [Deoxycholic Acid results in decreased regulation of mitochondrial membrane potential], in Mitochondria, Liver (PMID 9562975)
- Ursodeoxycholic Acid inhibits the reaction [Deoxycholic Acid results in decreased regulation of mitochondrial membrane potential], in Hepatocytes, Cells, Cultured (PMID 10510466)
- Ursodeoxycholic Acid inhibits the reaction [Okadaic Acid results in decreased regulation of mitochondrial membrane potential], in Hepatocytes, Cells, Cultured (PMID 10510466)
- Ursodeoxycholic Acid inhibits the reaction [oxophenylarsine results in decreased regulation of mitochondrial membrane potential], in Mitochondria (PMID 9637713)
- Ursodeoxycholic Acid inhibits the reaction [TGFB1 protein results in decreased regulation of mitochondrial membrane potential], in Hepatocytes, Cells, Cultured (PMID 10510466)
- Ursodeoxycholic Acid promotes the reaction [Glycochenodeoxycholic Acid results in decreased regulation of mitochondrial membrane potential], in Hepatocytes (PMID 16023280)
- Ursodeoxycholic Acid inhibits the reaction [Deoxycholic Acid results in increased response to oxidative stress], in Mitochondria, Liver (PMID 9562975)
- Ursodeoxycholic Acid results in decreased response to oxidative stress, in Liver (PMID 15970352)
